Overview of anticancer properties of pterostilbene (trans-3,5-dimethoxy-4-hydroxystilbene; PS)
Apoptotic and Nonapoptotic Activities of Pterostilbene against Cancer. Rong-Jane Chen, et al. Int J Mol Sci. 2018 Jan;19(1):287. PMC5796233, Figure 2

The overview of anticancer properties of pterostilbene (trans-3,5-dimethoxy-4-hydroxystilbene; PS). PS are able to target apoptosis-dependent and -independent signaling pathways against cancer progression and likely cancer metastasis. The key events affected by PS in all the pathways are boxed in grey color. In the category of pro-apoptotic effects, PS inhibits onco-miRs (e.g., miR663b) and growth factors (e.g., EGFR), triggers an epigenetic modification through the inhibition of MTA1, induces ERS, or lowers autophagy through the inhibition of ATG1. In the category of nonapoptotic effects, most of the effects caused by PS are shown to inhibit pro-tumor signaling pathways including hTERT, Fas/FAK signaling, TNFα, cell growth/MMP-9, NF-κB/MUC1/β-catenin, AKT/ERK signaling axis, and packed in circulating sEVs that are involved in senescence prevention, EMT, inflammation, p38/mediated migration/invasion, and cancer stemness, polyFN assembly on CTCs, and miR17-92-delivery in the circulation, respectively. All these apoptosis-dependent and -independent inhibitory effects caused by PS likely lead to a reduction of cancer metastasis. Note: signaling events involved in the anti-metastatic activities of PS are depicted as solid or broken lines whenever supported or not yet supported (only logically deduced), respectively, by the literature. The corresponding full names abbreviated are listed as follows: ptw, pathway; meta, metastasis; gro, growth; mig, migration; inv, invasion.

Automatic matches of the figure's words to Homo sapiens gene names (unchecked): MIR663B, EGFR, MTA1, FAS, MMP9, MUC1, CTNNB1, PTEN
